ATP1A1: innate immunity interactions
Curated in InnateDB. Organism: Homo sapiens.

ADRB2 interacts with ATP1A1 (physical association). coimmunoprecipitation, epithelial cell, embryonic kidney cell line, PMID 23798571; affinity chromatography technology, PMID 23798571
Complex of 3 interactors (physical association). anti bait coimmunoprecipitation, epithelial cell, cervical cancer cell line, PMID 16730713
EGFR interacts with ATP1A1 (physical association). pull down, epithelial cell, carcinoma cell line, PMID 16799092; affinity chromatography technology, PMID 16799092; affinity chromatography technology, PMID 24797263
Phosphorylation of ATP1A1 by MAPK1 (phosphorylation reaction; MAPK1 as enzyme, ATP1A1 as enzyme target). protein kinase assay, kidney, PMID 15069082
Phosphorylation of ATP1A1 by MAPK3 (phosphorylation reaction; MAPK3 as enzyme, ATP1A1 as enzyme target). protein kinase assay, kidney, PMID 15069082